A compound

Properties
  Formula: C50H70O14
  Exact mass: 894.4766
  Mol weight: 895.0824

Classification
  Natural toxins > Marine biotoxins > Neurotoxic Shellfish Poison; NSP > Cyclic polyethers

Name of this compound: Brevetoxin B
KEGG compound C16857

Cross-references
  CAS: 79580-28-2
  PubChem: 96023378
  ChEBI: 80770
  KNApSAcK: C00042301
  NIKKAJI: J391.559J
